Organism: Saccharomyces cerevisiae S288C
EC: 2.1.1.-
Location: Nucleus, nucleolus
General function: Involved in methyltransferase activity
Specific function: Catalyzes the two serial methylation steps for the conversion of the 7-monomethylguanosine (m(7)G) caps of snRNAs and snoRNAs to a 2,2,7-trimethylguanosine (m(2,2,7)G) cap structure. The enzyme is specific for guanine, and N7 methylation must precede N2 methylation. Hypermethylates the m3G cap on TLC1 telomerase which affects telomere silencing and telomere length regulation. Required for pre-mRNA splicing, pre-rRNA processing and small ribosomal subunit synthesis. Involved in nucleolar structural organization

Metabolites:
S-Adenosylhomocysteine; S-Adenosylmethionine

Gene Ontology:
Function: catalytic activity; transferase activity; transferase activity, transferring one-carbon groups; methyltransferase activity
Process: RNA capping; metabolic process; macromolecule metabolic process; cellular macromolecule metabolic process; RNA metabolic process; RNA modification; RNA processing; RNA methylation

References:
PMID 8948103, PMID 9169875, PMID 11983179, PMID 14562095, PMID 12907733, PMID 15340060, PMID 17563356, PMID 18775984, PMID 18840651

Protein: Trimethylguanosine synthase (TGS1, YPL157W, UniProt Q12052); also called Cap-specific guanine-N2 methyltransferase, snRNA/snoRNA cap hypermethylase